Mll1: innate immunity interactions
Curated in InnateDB. Organism: Mus musculus.

- Mll1 interacts with Gata2 (physical association; Gata2 dna, Mll1 dna). chromatin immunoprecipitation assay, bone marrow, PMID 21186366
- Mll1 interacts with Ldb1 (physical association; Mll1 dna). chromatin immunoprecipitation assay, bone marrow, PMID 21186366
- Mll1 interacts with Tal1 (physical association; Tal1 dna, Mll1 dna). chromatin immunoprecipitation assay, bone marrow, PMID 21186366